Transport systems of one family in the Transporter Classification Database (Porters (uniporters, symporters, antiporters)).

The HCO3-:Na+ symporter, SbtA. Has a 10 TMS topology with two 5 + 5 repeats (Price et al., 2011) and bothe the N- and C-termini outside (Price and Howitt 2014).
  Example: SbtA of Synechocystis PCC 6803 (BAA18020) (Q5MZ69) [Bacteria]
  Substrates: sodium(1+), hydrogencarbonate
  Protein: P73953 - SbtA aka slr1512 - Synechocystis sp. (strain PCC 6803) - 10 TMS - Cell membrane / Multi-pass membrane protein
  PMIDs: 8905231

Hypothetical protein
  Example: Hypothetical protein of Hoeflea phototrophica (A9DHE6) [Bacteria]
  Protein: A9DHE6 - Putative uncharacterized protein - Hoeflea phototrophica DFL-43 - 10 TMS

Together, these records describe The Na+-dependent Bicarbonate Transporter (SBT) Family (TC 2.A.83).